Guanosine
Mus musculus, Comparative Toxicogenomics Database, MeSH D006151

Interactions in context:
- [Guanosine co-treated with Ketamine] results in increased activity of GLUL protein (PMID 36878458)
- [Guanosine co-treated with Ketamine] results in increased expression of SLC1A2 protein (PMID 36878458)
- Guanosine inhibits the reaction [SLC29A1 protein results in increased uptake of Uridine] (PMID 11085929)
- Guanosine inhibits the reaction [SLC29A2 protein results in increased uptake of Uridine] (PMID 11085929)
- UPP1 protein results in increased metabolism of Guanosine (PMID 15772079)

Effects on cell and tissue processes:
- Guanosine inhibits the reaction [Glutamic Acid results in decreased cellular metabolic process], in Hippocampus, Cells (PMID 36878458)
- Guanosine inhibits the reaction [Glutamic Acid results in decreased cellular metabolic process], in Prefrontal Cortex, Cells (PMID 36878458)
- Guanosine promotes the reaction [Ketamine inhibits the reaction [Glutamic Acid results in decreased cellular metabolic process]], in Prefrontal Cortex, Cells (PMID 36878458)
- Guanosine promotes the reaction [Ketamine inhibits the reaction [Glutamic Acid results in decreased cellular metabolic process]], in Hippocampus, Cells (PMID 36878458)
- Ketamine promotes the reaction [Guanosine inhibits the reaction [Glutamic Acid results in decreased cellular metabolic process]], in Hippocampus, Cells (PMID 36878458)
- Ketamine promotes the reaction [Guanosine inhibits the reaction [Glutamic Acid results in decreased cellular metabolic process]], in Prefrontal Cortex, Cells (PMID 36878458)
- [Glucose affects nucleoside metabolic process] which results in increased abundance of Guanosine, in Islets of Langerhans (PMID 40638403)
- [bisphenol F affects purine nucleoside metabolic process] which results in increased abundance of Guanosine, in Liver (PMID 38685157)
- [Cadmium affects purine nucleoside metabolic process] which results in decreased abundance of Guanosine, in Kidney (PMID 39842396)
- [imidacloprid affects purine nucleoside metabolic process] which results in decreased abundance of Guanosine, in Liver (PMID 39842396)
- [imidacloprid affects purine nucleoside metabolic process] which results in decreased abundance of Guanosine, in Kidney (PMID 39842396)
- [[Cadmium co-treated with imidacloprid] affects purine nucleotide metabolic process] which results in decreased abundance of Guanosine, in Liver (PMID 39842396)
- [Diquat affects ribonucleoside metabolic process] which results in decreased abundance of Guanosine, in Kidney (PMID 36851058)
- [furan affects xenobiotic metabolic process] which results in decreased abundance of Guanosine, in Liver (PMID 32251705)
